PARN (poly(A)-specific ribonuclease (deadenylation nuclease))
Signalling relations curated in SPIKE. Organism: Homo sapiens.

- Upstream: MAPKAPK2 regulates (effect not stated) PARN by phosphorylation [Reinhardt 2011, PMID 21173571]
- Upstream: CREB1 activates (+) PARN by transcription regulation. CREB1 TF target genes [Sherman 2010, PMID 20864035]
- Downstream: PARN activates (+) GADD45A by mrna stability [Reinhardt 2010, PMID 20932473]
- Interacts with: PALS2 (Y2H) [PMID 15231747]; SPATC1L (Y2H) [PMID 17145710]; MPHOSPH6 (Y2H) [PMID 17145710]